Pathway figure: Role of STAT1 and STAT3 in Foxp3 expression and cytokine production in Tregs
Paper: SOCS1 and Regulation of Regulatory T Cells Plasticity. Reiko Takahashi, et al. J Immunol Res. 2014;2014:943149. PMC4123481, F3
Possible Homo sapiens genes, matched automatically to the figure's text: STAT3, IFNG, STAT1, FOXP3

Caption: Role of STAT1 and STAT3 in Foxp3 expression and cytokine production in Tregs. SOCS1 protects Tregs from harmful effects of inflammatory cytokines, which promote the loss of Foxp3 expression and the conversion into Th1- and Th17-like effector cells. Hyperactivation of IFN-γ-STAT1 pathway results in the loss of Foxp3 expression and hyperproduction of IFN-γ. Although STAT3 is not directly involved in Foxp3 expression maintenance, it may be crucial for suppression of the production of IL-17. SOCS1-deficient Tregs may expand faster due to hyperactivation of STAT5.
